YcxD regulon
Clostridium beijerincki NCIMB 8052, RegPrecise 3

Biological process: Multidrug efflux
Regulator family: GntR/MocR
Regulator locus tag: Cbei_4035
Regulog: YcxD - Clostridia-1
Regulator type: Transcription factor
Size: 1 genes in 1 operons
Method: comparative genomics reconstruction; positions are relative to the first gene's start codon

Regulated operons:
- Cbei_4036. Site: AACTGTACT-(0)-AGTACAGTT-(12)-TATTGAATA at -273 (score 10.5). Genes: Cbei_4036: 6-phospho-beta-glucosidase (EC 3.2.1.86).
